PRKAA1: innate immunity interactions
Curated in InnateDB. Organism: Homo sapiens.

- ARG1 physically associates with PRKAA1 (physical association). anti tag coimmunoprecipitation, epithelial cell, embryonic kidney cell line, PMID 20562859